# FBXW8 (F-box and WD repeat domain containing 8)

Organism: Homo sapiens
Source: UbiBrowser, known E3 ligase substrates

E3 family: F-box

Substrates (6):
- MAP4K1 (mitogen-activated protein kinase kinase kinase kinase 1): PMID 24658274
- GORASP1 (golgi reassembly stacking protein 1): PMID 24658274
- CCND1 (cyclin D1): A critical role for FBXW8 and MAPK in cyclin D1 degradation and cancer cell proliferation.; PMID 17205132
- IGFBP2 (insulin like growth factor binding protein 2): PMID 24658274
- TBC1D3 (TBC1 domain family member 3): PMID 24658274
- IRS1 (insulin receptor substrate 1): PMID 24658274
